DNA methylation and Transcriptome Changes Associated with Cisplatin Resistance in Ovarian Cancer.
DNA methylation and Transcriptome Changes Associated with Cisplatin Resistance in Ovarian Cancer. Riikka J. Lund, et al. Sci Rep. 2017;7:1469. PMC5431431, F2

Integrative analysis of DNA methylome, transcriptome and functional enrichment data. (a) In the figure are the numbers of differentially expressed genes (GE), differentially methylated CpG sites (meCpG) and their overlap (both) between cisplatin sensitive and resistant cells (M019i) before cisplatin treatment (0 μM), and changes detected in response to drug treatment. The putative upstream regulators with gene expression changes and canonical pathway enrichments common for both DNA methylome and transcriptome data are shown in the (b) Gene expression changes, DNA methylation changes or both are shown for the known direct target genes of KLF4, in different comparisons as indicated by the color codes in (a). (c) Comparison of differences observed before cisplatin treatment and in response to 7 μM cisplatin treatment of resistant cells as indicated in the figure. *indicates the number of differentially methylated sites: in integrative comparisons, the number of overlapping genes closest to differentially methylated sites is shown. The functional analyses and networks in the figure were generated by using Ingenuity Pathway Analysis (IPA®, Qiagen).

Text mining of the figure suggests these Homo sapiens genes: TGFB1, IL6, IL6ST, AR, PPARG, EGF, PPARGC1A, SMAD3, JUN, KLF4, IRX3, LAMA1, NPPA, SOCS1, ALCAM, PBX1, CCND2, GREB1, BMPER, ACTA2, TBX3, ITGAD, TNC, SOX2, MSX2, GATA4, SMAD2, HAND1, PAX2, CHST15, SKP1, MYC, CTNNB1, SLC4A7, MEIS2, DLX3, EOMES, KLF6, SOD2, PLAT, SOX17, EPHA2, INHBA, PPL, KDR, CRABP2, EFEMP1, KRT19, KRT7, NOS3, CXCL8, MYH6, ADRB2
